EC 2.3.1.148: glycerophospholipid acyltransferase (CoA-dependent)

Reaction catalysed:
- a 1-O-alkyl-sn-glycero-3-phosphoethanolamine + a 1-O-alkyl-2-acyl-sn-glycero-3-phosphocholine = a 1-O-alkyl-2-acyl-sn-glycero-3-phosphoethanolamine + a 1-O-alkyl-sn-glycero-3-phosphocholine
Comments:
- Catalyzes the transfer of fatty acids from intact choline- or ethanolamine-containing glycerophospholipids to the sn-2 position of a lyso-glycerophospholipid.
- The organyl group on sn-1 of the donor or acceptor molecule can be alkyl, acyl or alk-1-enyl.
- The term 'radyl' has sometimes been used to refer to such substituting groups.
- Differs from EC 2.3.1.147 in requiring CoA and not favoring the transfer of polyunsaturated acyl groups.
Class: Transferases (EC 2.-.-.-) > Acyltransferases (EC 2.3.-.-) > Transferring groups other than amino-acyl groups (EC 2.3.1.-)
Rhea reactions: a 1-O-alkyl-sn-glycero-3-phosphoethanolamine + a 1-O-alkyl-2-acyl-sn-glycero-3-phosphocholine = a 1-O-alkyl-2-acyl-sn-glycero-3-phosphoethanolamine + a 1-O-alkyl-sn-glycero-3-phosphocholine (RHEA:20972)
